Compound: alpha-D-Glucose 1,6-bisphosphate
KEGG compound C01231
Also called: alpha-D-Glucose 1,6-biphosphate; D-Glucose 1,6-bisphosphate

[Properties]
- Formula: C6H14O12P2
- Exact mass: 339.9961
- Mol weight: 340.12

[Reactions]
- ATP + D-Glucose 1-phosphate <=> ADP + alpha-D-Glucose 1,6-bisphosphate (R00949, EC 2.7.1.10)
- 2 D-Glucose 1-phosphate <=> alpha-D-Glucose 1,6-bisphosphate + D-Glucose (R00960, EC 2.7.1.41)
- 3-Phospho-D-glyceroyl phosphate + D-Glucose 1-phosphate <=> 3-Phospho-D-glycerate + alpha-D-Glucose 1,6-bisphosphate (R01660, EC 2.7.1.106)

[Pathways]
- Starch and sucrose metabolism (map00500)
- Metabolic pathways (map01100)

[Cross-references]
- CAS: 10139-18-1
- PubChem: 4453
- ChEBI: 18148
- PDB-CCD: G16[PDBj]
- J-GLOBAL: J40.064E
